Glucose and glutamine metabolism is altered by oncogenic K-Ras
KRAS: feeding pancreatic cancer proliferation. Kirsten L. Bryant, et al. Trends Biochem Sci. ;39(2):91-100. PMC3955735, Figure 5

Glucose and glutamine metabolism is altered by oncogenic K-Ras. Oncogenic K-Ras directs glucose metabolism into biosynthetic pathways in PDAC by upregulating many key enzymes in glycolysis. Oncogenic K-Ras induces nonoxidative pentose phosphate pathway (PPP) flux to fuel increased nucleic acid biosynthesis and activates the hexosamine biosynthesis and glycosylation pathways. PDAC cells also utilize a non-canonical pathway to process glutamine, through which it is used to maintain redox and support growth. Enzymes that show increased activity under the control of oncogenic K-Ras are shown in red, and metabolites that are increased are boxed in orange. Glut1, glucose transporter 1; Hk 1/2, hexokinase 1/2; Pfk1, phosphofructokinase 1; Eno1, enolase 1; Pkm, pyruvate kinase; Ldha, lactate dehydrogenase A; Gfpt1, glucosamine-fructose-6-phosphate aminotransferase-1; GlcN, glucosamine; GlcNAc, N-acetylglucosamine; Rpe, ribulose-5-phosphate-3-epimerase; Rpia, ribulose-5-phosphate isomerase; GLUD1, glutamate dehydrogenase 1; GOT, aspartate transaminase; GLS, glutaminase; ME1, malic enzyme.

Candidate Homo sapiens genes, from OCR of the figure and alias matching: RPIA, RPE, HK2, HK1, GFPT1, GLUD1, ME1, ENO1, GOT2, PKM, GOT1, GLS, LDHA
